Organism: Homo sapiens

Regulation collected from pathway and interaction resources:
1. BIRC6+RPS27A complex activates [this gene product] [SIGNOR; PMID 34199813]
2. BIRC6+UBA52 complex activates [this gene product] [SIGNOR; PMID 34199813]
3. BIRC6+UBB complex activates [this gene product] [SIGNOR; PMID 34199813]
4. BIRC6+UBC complex activates [this gene product] [SIGNOR; PMID 34199813]
5. EP300 (Histone acetyltransferase p300) activates [this gene product] [SIGNOR; PMID 16207715]
6. HDAC7 (Histone deacetylase 7) inhibits [this gene product] [SIGNOR; PMID 16207715]
7. RPS27A+UBE2A complex activates [this gene product] [SIGNOR; PMID 34199813]
8. RPS27A+UBE2B complex activates [this gene product] [SIGNOR; PMID 34199813]
9. RPS27A+UBE2C complex activates [this gene product] [SIGNOR; PMID 34199813]
10. RPS27A+UBE2D1 complex activates [this gene product] [SIGNOR; PMID 34199813]
11. RPS27A+UBE2D2 complex activates [this gene product] [SIGNOR; PMID 34199813]
12. RPS27A+UBE2D3 complex activates [this gene product] [SIGNOR; PMID 34199813]
13. RPS27A+UBE2D4 complex activates [this gene product] [SIGNOR; PMID 34199813]
14. RPS27A+UBE2E1 complex activates [this gene product] [SIGNOR; PMID 34199813]
15. RPS27A+UBE2E2 complex activates [this gene product] [SIGNOR; PMID 34199813]
16. RPS27A+UBE2E3 complex activates [this gene product] [SIGNOR; PMID 34199813]
17. RPS27A+UBE2G1 complex activates [this gene product] [SIGNOR; PMID 34199813]
18. RPS27A+UBE2G2 complex activates [this gene product] [SIGNOR; PMID 34199813]
19. RPS27A+UBE2H complex activates [this gene product] [SIGNOR; PMID 34199813]
20. RPS27A+UBE2I complex activates [this gene product] [SIGNOR; PMID 34199813]
21. RPS27A+UBE2J1 complex activates [this gene product] [SIGNOR; PMID 34199813]
22. RPS27A+UBE2J2 complex activates [this gene product] [SIGNOR; PMID 34199813]
23. RPS27A+UBE2K complex activates [this gene product] [SIGNOR; PMID 34199813]
24. RPS27A+UBE2L3 complex activates [this gene product] [SIGNOR; PMID 34199813]
25. RPS27A+UBE2L5 complex activates [this gene product] [SIGNOR; PMID 34199813]
26. RPS27A+UBE2L6 complex activates [this gene product] [SIGNOR; PMID 34199813]
27. RPS27A+UBE2M complex activates [this gene product] [SIGNOR; PMID 34199813]
28. RPS27A+UBE2N complex activates [this gene product] [SIGNOR; PMID 34199813]
29. RPS27A+UBE2NL complex activates [this gene product] [SIGNOR; PMID 34199813]
30. RPS27A+UBE2Q1 complex activates [this gene product] [SIGNOR; PMID 34199813]
31. RPS27A+UBE2Q2 complex activates [this gene product] [SIGNOR; PMID 34199813]
32. RPS27A+UBE2R2 complex activates [this gene product] [SIGNOR; PMID 34199813]
33. RPS27A+UBE2S complex activates [this gene product] [SIGNOR; PMID 34199813]
34. RPS27A+UBE2T complex activates [this gene product] [SIGNOR; PMID 34199813]
35. RPS27A+UBE2U complex activates [this gene product] [SIGNOR; PMID 34199813]
36. RPS27A+UBE2V1 complex activates [this gene product] [SIGNOR; PMID 34199813]
37. RPS27A+UBE2V2 complex activates [this gene product] [SIGNOR; PMID 34199813]
38. RPS27A+UBE2W complex activates [this gene product] [SIGNOR; PMID 34199813]
39. RPS27A+UBE2Z complex activates [this gene product] [SIGNOR; PMID 34199813]
40. UBA52+UBE2A complex activates [this gene product] [SIGNOR; PMID 34199813]
41. UBA52+UBE2B complex activates [this gene product] [SIGNOR; PMID 34199813]
42. UBA52+UBE2C complex activates [this gene product] [SIGNOR; PMID 34199813]
43. UBA52+UBE2D1 complex activates [this gene product] [SIGNOR; PMID 34199813]
44. UBA52+UBE2D2 complex activates [this gene product] [SIGNOR; PMID 34199813]
45. UBA52+UBE2D3 complex activates [this gene product] [SIGNOR; PMID 34199813]
46. UBA52+UBE2D4 complex activates [this gene product] [SIGNOR; PMID 34199813]
47. UBA52+UBE2E1 complex activates [this gene product] [SIGNOR; PMID 34199813]
48. UBA52+UBE2E2 complex activates [this gene product] [SIGNOR; PMID 34199813]
49. UBA52+UBE2E3 complex activates [this gene product] [SIGNOR; PMID 34199813]
50. UBA52+UBE2G1 complex activates [this gene product] [SIGNOR; PMID 34199813]
51. UBA52+UBE2G2 complex activates [this gene product] [SIGNOR; PMID 34199813]
52. UBA52+UBE2H complex activates [this gene product] [SIGNOR; PMID 34199813]
53. UBA52+UBE2I complex activates [this gene product] [SIGNOR; PMID 34199813]
54. UBA52+UBE2J1 complex activates [this gene product] [SIGNOR; PMID 34199813]
55. UBA52+UBE2J2 complex activates [this gene product] [SIGNOR; PMID 34199813]
56. UBA52+UBE2K complex activates [this gene product] [SIGNOR; PMID 34199813]
57. UBA52+UBE2L3 complex activates [this gene product] [SIGNOR; PMID 34199813]
58. UBA52+UBE2L5 complex activates [this gene product] [SIGNOR; PMID 34199813]
59. UBA52+UBE2L6 complex activates [this gene product] [SIGNOR; PMID 34199813]
60. UBA52+UBE2M complex activates [this gene product] [SIGNOR; PMID 34199813]
61. UBA52+UBE2N complex activates [this gene product] [SIGNOR; PMID 34199813]
62. UBA52+UBE2NL complex activates [this gene product] [SIGNOR; PMID 34199813]
63. UBA52+UBE2Q1 complex activates [this gene product] [SIGNOR; PMID 34199813]
64. UBA52+UBE2Q2 complex activates [this gene product] [SIGNOR; PMID 34199813]
65. UBA52+UBE2R2 complex activates [this gene product] [SIGNOR; PMID 34199813]
66. UBA52+UBE2S complex activates [this gene product] [SIGNOR; PMID 34199813]
67. UBA52+UBE2T complex activates [this gene product] [SIGNOR; PMID 34199813]
68. UBA52+UBE2U complex activates [this gene product] [SIGNOR; PMID 34199813]
69. UBA52+UBE2V1 complex activates [this gene product] [SIGNOR; PMID 34199813]
70. UBA52+UBE2V2 complex activates [this gene product] [SIGNOR; PMID 34199813]
71. UBA52+UBE2W complex activates [this gene product] [SIGNOR; PMID 34199813]
72. UBA52+UBE2Z complex activates [this gene product] [SIGNOR; PMID 34199813]
73. UBB+UBE2A complex activates [this gene product] [SIGNOR; PMID 34199813]
74. UBB+UBE2B complex activates [this gene product] [SIGNOR; PMID 34199813]
75. UBB+UBE2C complex activates [this gene product] [SIGNOR; PMID 34199813]
76. UBB+UBE2D1 complex activates [this gene product] [SIGNOR; PMID 34199813]
77. UBB+UBE2D2 complex activates [this gene product] [SIGNOR; PMID 34199813]
78. UBB+UBE2D3 complex activates [this gene product] [SIGNOR; PMID 34199813]
79. UBB+UBE2D4 complex activates [this gene product] [SIGNOR; PMID 34199813]
80. UBB+UBE2E1 complex activates [this gene product] [SIGNOR; PMID 34199813]
81. UBB+UBE2E2 complex activates [this gene product] [SIGNOR; PMID 34199813]
82. UBB+UBE2E3 complex activates [this gene product] [SIGNOR; PMID 34199813]
83. UBB+UBE2G1 complex activates [this gene product] [SIGNOR; PMID 34199813]
84. UBB+UBE2G2 complex activates [this gene product] [SIGNOR; PMID 34199813]
85. UBB+UBE2H complex activates [this gene product] [SIGNOR; PMID 34199813]
86. UBB+UBE2I complex activates [this gene product] [SIGNOR; PMID 34199813]
87. UBB+UBE2J1 complex activates [this gene product] [SIGNOR; PMID 34199813]
88. UBB+UBE2J2 complex activates [this gene product] [SIGNOR; PMID 34199813]
89. UBB+UBE2K complex activates [this gene product] [SIGNOR; PMID 34199813]
90. UBB+UBE2L3 complex activates [this gene product] [SIGNOR; PMID 34199813]
91. UBB+UBE2L5 complex activates [this gene product] [SIGNOR; PMID 34199813]
92. UBB+UBE2L6 complex activates [this gene product] [SIGNOR; PMID 34199813]
93. UBB+UBE2M complex activates [this gene product] [SIGNOR; PMID 34199813]
94. UBB+UBE2N complex activates [this gene product] [SIGNOR; PMID 34199813]
95. UBB+UBE2NL complex activates [this gene product] [SIGNOR; PMID 34199813]
96. UBB+UBE2Q1 complex activates [this gene product] [SIGNOR; PMID 34199813]
97. UBB+UBE2Q2 complex activates [this gene product] [SIGNOR; PMID 34199813]
98. UBB+UBE2R2 complex activates [this gene product] [SIGNOR; PMID 34199813]
99. UBB+UBE2S complex activates [this gene product] [SIGNOR; PMID 34199813]
100. UBB+UBE2T complex activates [this gene product] [SIGNOR; PMID 34199813]
101. UBB+UBE2U complex activates [this gene product] [SIGNOR; PMID 34199813]
102. UBB+UBE2V1 complex activates [this gene product] [SIGNOR; PMID 34199813]
103. UBB+UBE2V2 complex activates [this gene product] [SIGNOR; PMID 34199813]
104. UBB+UBE2W complex activates [this gene product] [SIGNOR; PMID 34199813]
105. UBB+UBE2Z complex activates [this gene product] [SIGNOR; PMID 34199813]
106. UBC+UBE2A complex activates [this gene product] [SIGNOR; PMID 34199813]
107. UBC+UBE2B complex activates [this gene product] [SIGNOR; PMID 34199813]
108. UBC+UBE2C complex activates [this gene product] [SIGNOR; PMID 34199813]
109. UBC+UBE2D1 complex activates [this gene product] [SIGNOR; PMID 34199813]
110. UBC+UBE2D2 complex activates [this gene product] [SIGNOR; PMID 34199813]
111. UBC+UBE2D3 complex activates [this gene product] [SIGNOR; PMID 34199813]
112. UBC+UBE2D4 complex activates [this gene product] [SIGNOR; PMID 34199813]
113. UBC+UBE2E1 complex activates [this gene product] [SIGNOR; PMID 34199813]
114. UBC+UBE2E2 complex activates [this gene product] [SIGNOR; PMID 34199813]
115. UBC+UBE2E3 complex activates [this gene product] [SIGNOR; PMID 34199813]
116. UBC+UBE2G1 complex activates [this gene product] [SIGNOR; PMID 34199813]
117. UBC+UBE2G2 complex activates [this gene product] [SIGNOR; PMID 34199813]
118. UBC+UBE2H complex activates [this gene product] [SIGNOR; PMID 34199813]
119. UBC+UBE2I complex activates [this gene product] [SIGNOR; PMID 34199813]
120. UBC+UBE2J1 complex activates [this gene product] [SIGNOR; PMID 34199813]
121. UBC+UBE2J2 complex activates [this gene product] [SIGNOR; PMID 34199813]
122. UBC+UBE2K complex activates [this gene product] [SIGNOR; PMID 34199813]
123. UBC+UBE2L3 complex activates [this gene product] [SIGNOR; PMID 34199813]
124. UBC+UBE2L5 complex activates [this gene product] [SIGNOR; PMID 34199813]
125. UBC+UBE2L6 complex activates [this gene product] [SIGNOR; PMID 34199813]
126. UBC+UBE2M complex activates [this gene product] [SIGNOR; PMID 34199813]
127. UBC+UBE2N complex activates [this gene product] [SIGNOR; PMID 34199813]
128. UBC+UBE2NL complex activates [this gene product] [SIGNOR; PMID 34199813]
129. UBC+UBE2Q1 complex activates [this gene product] [SIGNOR; PMID 34199813]
130. UBC+UBE2Q2 complex activates [this gene product] [SIGNOR; PMID 34199813]
131. UBC+UBE2R2 complex activates [this gene product] [SIGNOR; PMID 34199813]
132. UBC+UBE2S complex activates [this gene product] [SIGNOR; PMID 34199813]
133. UBC+UBE2T complex activates [this gene product] [SIGNOR; PMID 34199813]
134. UBC+UBE2U complex activates [this gene product] [SIGNOR; PMID 34199813]
135. UBC+UBE2V1 complex activates [this gene product] [SIGNOR; PMID 34199813]
136. UBC+UBE2V2 complex activates [this gene product] [SIGNOR; PMID 34199813]
137. UBC+UBE2W complex activates [this gene product] [SIGNOR; PMID 34199813]
138. UBC+UBE2Z complex activates [this gene product] [SIGNOR; PMID 34199813]
139. UBE2I (SUMO-conjugating enzyme UBC9) inhibits [this gene product] [SIGNOR; PMID 15208321]
140. hsa-miR-424-5p targets the mRNA of [this gene product] [miR2Disease, miRTarBase, miRecords; PMID 19692702, 27013583]
141. hsa-let-7a targets the mRNA of [this gene product] [miRTarBase; PMID 36249072]
142. hsa-miR-107 targets the mRNA of [this gene product] [miR2Disease, miRTarBase, miRecords; PMID 19692702]
143. hsa-miR-144-3p targets the mRNA of [this gene product] [miRTarBase; PMID 19347935]
144. hsa-miR-181a-5p targets the mRNA of [this gene product] [miR2Disease, miRTarBase, miRecords; PMID 19692702]
145. hsa-miR-181b-5p targets the mRNA of [this gene product] [miR2Disease, miRTarBase, miRecords; PMID 19692702]
146. hsa-miR-26a-5p targets the mRNA of [this gene product] [miRecords; PMID 16461460]
147. hsa-miR-27a targets the mRNA of [this gene product] [miRTarBase; PMID 27013583]
148. Sumoylation at Lys244 by UBE2I [SIGNOR; PMID 15208321]
149. Sumoylation at Lys263 by UBE2I [SIGNOR; PMID 15208321]
150. Binding partners, no direction known: KPNA2 [HPRD, Lit-BM-17; PMID 11882654]; SMAD3 [HPRD, SPIKE; PMID 15231748]

Intercellular roles and location: intracellular

Target: PLAG1
Identifier: Q6DJT9
Protein name: Zinc finger protein PLAG1